2,4,6-Triaminotoluene <=> 2,4,6-Trihydroxytoluene
KEGG reaction R08040

## Equation
2,4,6-Triaminotoluene <=> 2,4,6-Trihydroxytoluene

## Compounds
2,4,6-Triaminotoluene (C16400, C7H11N3)
2,4,6-Trihydroxytoluene (C16401, C7H8O3)

## Substrate-product pairs
2,4,6-Triaminotoluene / 2,4,6-Trihydroxytoluene (RC02113)

## Pathways
Nitrotoluene degradation (map00633)
Microbial metabolism in diverse environments (map01120)

## Comment
unclear reaction
